Organism: Arabidopsis thaliana
Cofactors: Magnesium
EC: 3.1.3.74

Reactions catalysed
Pyridoxamine + Phosphate => Pyridoxamine 5'-phosphate + Water
Pyridoxal 5'-phosphate + Water => Pyridoxal + Phosphate
Pyridoxine + Phosphate => Pyridoxine 5'-phosphate + Water

Function
Catalyzes the specific cleavage of pyrophosphate.

Enzyme or complex: Pyridoxal phosphatase (Inorganic pyrophosphatase 2, At1g17710, UniProt Q9FZ62)